Type: peptide

Targets:
1. BB1 receptor [NMBR] (agonist, full agonist; pIC50 9.6-9.8; human; PMID 21729729)
2. BB1 receptor [Nmbr] (agonist, full agonist; pKi 6.3; rat; PMID 9325344, 10353842)
3. BB1 receptor [Nmbr] (agonist, full agonist; pIC50 9.0; rat; PMID 21729729)
4. BB2 receptor [Grpr] (agonist, full agonist; pIC50 7.6; rat; PMID 21729729)
5. BB2 receptor [GRPR] (agonist, full agonist; pIC50 6.7-7.0; human; PMID 21729729)
6. BB2 receptor [Grpr] (agonist, full agonist; pKi 7.5; rat; PMID 9325344, 10353842)

Ligand: Rhodei-litorin